# ELF1 (E74 like ETS transcription factor 1)

Organism: Homo sapiens
Source: PhosphoSitePlus regulatory sites

Modified sites with a known effect (1):
- T231 phosphorylation: CPKYIKWtQREKGIF | domain Ets | process: transcription, altered | PMID 18714041

Protein type: DNA-binding; Transcription factor
UniProt: P32519
